RHEA:77531: nonanal + hydrogen cyanide = (2S)-2-hydroxydecanenitrile

Left side:
- nonanal: CHEBI:84268; formula C9H18O, charge 0; SMILES CCCCCCCCC=O
- hydrogen cyanide: CHEBI:18407; formula CHN, charge 0; SMILES C#N
Right side:
- (2S)-2-hydroxydecanenitrile: CHEBI:197365; formula C10H19NO, charge 0; SMILES CCCCCCCC[C@H](O)C#N
Reaction SMILES (left to right): [H]C(=O)CCCCCCCC.C#N>>CCCCCCCC[C@H](O)C#N
Status: approved, chemically balanced.
Gene Ontology function: GO:0052891 aliphatic (S)-hydroxynitrile lyase activity
Comment: Published in: Klempier N., Griengl H. Aliphatic (S)-cyanohydrins by enzyme catalyzed synthesis. Tetrahedron Lett. 34:4769-4772 (1993) DOI=10.1016/S0040-4039(00)74084-6
Specific form of: a monosubstituted aliphatic (S)-hydroxynitrile = an aldehyde + hydrogen cyanide (RHEA:56588)

Enzymes curated in Swiss-Prot (1 proteins, 1 organisms):
- Hevea brasiliensis (Para rubber tree) (Siphonia brasiliensis): HNL, (S)-hydroxynitrile lyase (P52704; experimental)
